RHEA:30283: pyrethroid hydrolase

Enzyme classification: EC 3.1.1.88, pyrethroid hydrolase
Equation: (-)-trans-permethrin + H2O = (3-phenoxyphenyl)methanol + (1S,3R)-3-(2,2-dichlorovinyl)-2,2-dimethylcyclopropanecarboxylate + H(+)
Left side:
- (-)-trans-permethrin [(−)-trans-permethrin]: CHEBI:62523; formula C21H20Cl2O3, charge 0; SMILES CC1(C)[C@@H](C=C(Cl)Cl)[C@@H]1C(=O)OCc1cccc(Oc2ccccc2)c1
- H2O [water]: CHEBI:15377; formula H2O, charge 0; SMILES O
Right side:
- (3-phenoxyphenyl)methanol: CHEBI:62527; formula C13H12O2, charge 0; SMILES OCc1cccc(Oc2ccccc2)c1
- (1S,3R)-3-(2,2-dichlorovinyl)-2,2-dimethylcyclopropanecarboxylate: CHEBI:62531; formula C8H9Cl2O2, charge -1; SMILES CC1(C)[C@@H](C=C(Cl)Cl)[C@@H]1C(=O)[O-]
- H(+) [hydron]: CHEBI:15378; formula H, charge 1; SMILES [H+]
Reaction SMILES (left to right): CC1(C)[C@@H](C=C(Cl)Cl)[C@@H]1C(=O)OCC1=CC(OC2=CC=CC=C2)=CC=C1.[H]O[H]>>OCC1=CC(OC2=CC=CC=C2)=CC=C1.CC1(C)[C@@H](C=C(Cl)Cl)[C@@H]1C(=O)[O-].[H+]
Status: approved, chemically balanced.
Gene Ontology function: GO:0102209 trans-permethrin hydrolase activity
Cross-references: MetaCyc RXN-12167; KEGG R09724

Enzymes curated in Swiss-Prot (6 proteins, 4 organisms):
- Klebsiella sp: estP, Pyrethroid hydrolase (Q52NW7; experimental; PMID:16448191)
- Mus musculus (Mouse): Ces2e, Pyrethroid hydrolase Ces2e (Q8BK48; experimental; PMID:15123619); Ces2a, Pyrethroid hydrolase Ces2a (Q8QZR3; experimental; PMID:15123619)
- Sphingobium wenxiniae: pytH, Pyrethroid hydrolase (C0LA90; experimental; PMID:19581484)
- Rattus norvegicus (Rat): Ces2e, Pyrethroid hydrolase Ces2e (G3V7J5; by similarity); Ces2a, Pyrethroid hydrolase Ces2a (Q8K3R0; by similarity)

Literature: PMID:19581484, PMID:15123619, PMID:8357241, PMID:16448191, PMID:16159267, PMID:16159167
